Organism: Homo sapiens
Source: DisGeNet, disease

Members (4):
- CACNA1D, KCNJ5, LMNA, SCN10A

Category: Auriculo-Ventricular Dissociation